oligopeptidase B
KEGG ortholog K01354
Symbol: ptrB
EC: 3.4.21.83

Pathways
  Chagas disease (map05142)
  African trypanosomiasis (map05143)

Functional classification
  KEGG Orthology (KO) > Brite Hierarchies > Protein families: metabolism > Peptidases and inhibitors
  Enzymes > 3. Hydrolases > 3.4  Acting on peptide bonds (peptidases) > 3.4.21  Serine endopeptidases > 3.4.21.83  oligopeptidase B
  Peptidases and inhibitors > Serine peptidases > Family S9: prolyl oligopeptidase family

Genes in model organisms
  Arabidopsis thaliana (thale cress): AT1G50380
  Escherichia coli K-12 MG1655: ptrB
  Oryza sativa japonica (Japanese rice): 4342148
  Pseudomonas aeruginosa PAO1: PA1304

Cross-references
  COG: COG1770

References
  Kanatani A et al. Protease II from Escherichia coli: sequencing and expression of the enzyme gene and characterization of the expressed enzyme. J Biochem 110:315-20 (1991) PMID:1769955
  Cao B et al. Extracellular polymeric substances from Shewanella sp. HRCR-1 biofilms: characterization by infrared spectroscopy and proteomics. Environ Microbiol 13:1018-31 (2011) doi:10.1111/j.1462-2920.2010.02407.x
